MNXR136706: R04947

Reaction: AH2 + 2-Oxoacid oxime = A + N-Hydroxy-amino acid
Not balanced or not checked.
Compounds:
- AH2 (MNXM1102421; seedM:cpd11610)
- 2-Oxoacid oxime (MNXM6071; keggC:C05718), C2H2NO3*, charge 0, SMILES [*]/C(=N\O)C(=O)O
- A (MNXM35; chebi:13193), H4*, charge 0, SMILES [H][*]([H])([H])[H]
- N-Hydroxy-amino acid (MNXM739019; keggC:C05710), C2H4NO3*, charge 0, SMILES [*][C@H](NO)C(=O)O
EC numbers: 1.14.13.-

The same reaction in each source database:
- ModelSEED rxn11638 (R04947): A + N-Hydroxy-amino acid = AH2 + 2-Oxoacid oxime
